One carbon metabolism and the effects of alcohol (EtOH) and nutrition throughout the metabolical pathway
DNA Modifications: Function and Applications in Normal and Disease States. Vichithra R. B. Liyanage, et al. Biology (Basel). 2014 Dec;3(4):670-723. PMC4280507, F4

One carbon metabolism and the effects of alcohol (EtOH) and nutrition throughout the metabolical pathway. Ethanol is known to increase histone 3 (H3) acetylation, increase and decrease H3 methylation levels, and alter mitogen-activated protein (MAP) kinases. Ethanol can also have an effect on S-adenosylmethionine (SAM) biosynthesis, which is a methyl donor for DNA methyltransferases (DNMTs) and histone methyltransferases (HMTs), thereby having an effect on DNA methylation (generally hypomethylation). It also plays roles in other metabolic pathways (e.g., polyamine synthesis, transsulfuration, transmethylation, DNA synthesis) []. Overall, the biochemical cycle is complex and involves many metabolites and compounds. Green boxes and arrows demonstrate the resulting cellular functions. Symbols—Inhibits ; Stimulates/Activates ; Enzyme Abbreviations—AHCY/SAH: S-adenosyl-L-homocysteine hydrolase; BHMT: Betaine-homocysteine S-methyltransferase; CBS: Cystathionine-β-synthase; CSE: Ɣ-cystathionase; DHFR: Dihydrofolate reductase; DNMTs: DNA methyltransferases; GCS: Ɣ-Glutamyl cysteine synthetase; GNMT: Glycine N-methyltransferase; GSS: Glutathione synthetase; HMTs: Histone methyltransferases; MAT: Methionine adenosyltransferase; MTHFR: 5,10-methylenetetrahydrofolate reductase; MTR: 5-methyltetrahydrofolate-homocysteine methyltransferase; MS: Methionine synthase; SAMDC: S-adenosylmethionine decarboxylase; SHMT: Serine hydroxymethyltransferase; TS: Thymidylate Synthetase.

Possible Homo sapiens genes, matched automatically to the figure's text: GNMT, CP, DHFR, HLA-DRB1, MTR, MTHFR, GSS
